HNRNPK: pathway-derived functional interactions
Reactome functional interaction network. Organism: Homo sapiens.

HNRNPK acts on [catalysis, same complex, shared input] ACIN1, AQR, BCAS2, BUD13, BUD31, C9ORF78, CACTIN, CASC3, CCAR1, CCDC12, CDC40, CDC5L, CHERP, CRNKL1, CTNNBL1, CWC15, CWC22, CWC25, CWC27, DDX41, DDX42, DDX46, DHX16, DHX35, DHX38, DHX8, DNAJC8, EIF4A3, FAM32A, FAM50A, GPATCH1, GPKOW, HSPA8, ISY1, LENG1, MAGOH, MAGOHB, MFAP1, NKAP, NSRP1, PHF5A, PLRG1, PNN, PPIE, PPIG, PPIL1, PPIL2, PPIL3, PPIL4, PPP1R8, PPWD1, PRCC, PRKRIP1, PRPF18, PRPF19, PRPF38A, PUF60, RBM17, RBM22, RBM5, RBM8A, RBMX2, RNF113A, RNPS1, SAP18, SDE2, SF3A1, SF3A2, SF3A3, SF3B1, SF3B2, SF3B3, SF3B4, SF3B5, SF3B6, SLU7, SMNDC1, SNIP1, SNRPA1, SNRPB2, SNRPN, SNW1, STEEP1, SYF2, TCERG1, U2SURP, UBL5, UPF3B, WBP4, WDR70, XAB2, YJU2, ZMAT2, ZNF830.
HNRNPK acts on [catalysis, shared input] CWF19L2, GCFC2, TFIP11.
HNRNPK acts on and is acted on by [catalysis, same complex, shared input] DHX15, PQBP1, SNRPB, SNRPD1, SNRPD2, SNRPD3, SNRPE, SNRPF, SNRPG, WBP11.
HNRNPK is acted on by [catalysis] BMI1, CBX2, CBX4, CBX8, PCGF2, PHC1, PHC2, PHC3, RING1, RNF2, SCMH1.
HNRNPK is acted on by [expression control] MYC, PBX3, TAF1.
HNRNPK is functionally linked, without direction, to [same complex, shared input] ALYREF, CEBPD, DDX23, DDX39B, DDX5, DHX9, EFTUD2, GTF2F1, GTF2F2, HTATSF1, IK, LSM2, LSM3, LSM4, LSM5, LSM6, LSM7, LSM8, LUC7L3, MTREX, NCBP1, NCBP2, POLR2A, POLR2B, POLR2C, POLR2D, POLR2E, POLR2F, POLR2G, POLR2H, POLR2I, POLR2J, POLR2K, POLR2L, PPIH, PRP4K, PRPF3, PRPF31, PRPF4, PRPF40A, PRPF6, PRPF8, RBM25, RBM39, RBM42, RBM7, SART1, SF1, SMU1, SNRNP200, SNRNP27, SNRNP40, SNRNP70, SNRPA, SNRPC, SNU13, SRRM1, SRRM2, SRRT, SUGP1, TXNL4A, U2AF1, U2AF1L4, U2AF2, USP39.
HNRNPK is functionally linked, without direction, to [same complex] CD2BP2, CLP1, CPSF1, CPSF2, CPSF3, CPSF4, CPSF6, CPSF7, CSTF1, CSTF2, CSTF2T, CSTF3, ELAVL1, ELAVL2, FIP1L1, FUS, HNRNPA0, HNRNPA1, HNRNPA2B1, HNRNPA3, HNRNPC, HNRNPD, HNRNPF, HNRNPH1, HNRNPH2, HNRNPL, HNRNPM, HNRNPR, HNRNPU, HNRNPUL1, NUDT21, PABPN1, PAPOLA, PCBP1, PCBP2, PCF11, PTBP1, RBMX, SRSF1, SRSF11, SRSF2, SRSF3, SRSF4, SRSF5, SRSF6, SRSF7, SRSF9, SYMPK, WDR33, YBX1.
HNRNPK is functionally linked, without direction, to [shared input] SUMO2, UBE2I.